Regulon: NorR regulon
Organism: Polaromonas naphthalenivorans CJ2
Source: RegPrecise 3
Regulator type: Transcription factor
Regulation mode: activator (repressor)
Size: 2 genes in 2 operons
Method: comparative genomics reconstruction; positions are relative to the first gene's start codon
Biological process: Nitrosative stress response
Effector: Nitric oxide
Regulator family: Fis
Regulator locus tag: Pnap_1305
Regulog: NorR - Comamonadaceae

Regulated operons:
Operon norR
  Site: GACGGTGGATTTGACGATG at -232 (score 4.4)
  norR (Pnap_1305): anaerobic nitric oxide reductase transcription regulator, Fis family
Operon hmp
  Site: CATCGTCAAATCCACCGTC at 23 (score 4.4)
  hmp (Pnap_1304): Flavohemoprotein (Hemoglobin-like protein) (Flavohemoglobin) (Nitric oxide dioxygenase) (EC 1.14.12.17)
